SynGO synapse annotation of Septin7
Organism: Rattus norvegicus
Type: Gene Ontology causal activity model
Rationale: Fig.7: "Sept7 Localization and Mobility Is Regulated by TAOK2 Mediated Phosphorylation" - "We next tested whether phosphorylation of Sept7 at T426 changed its dynamics of assembly. By measuring the fluorescence recovery after photobleaching, we found that GFP-tagged Sept7 T426D enriched at the spines was more stable than the phosphomutant Sept7 T426A that accumulated at the base of the dendritic spine." - "In neurons transfected with phosphomimetic or wild-type Sept7 along with the synaptic scaffolding protein PSD95, we observed much greater co-localization of Sept7T426D with PSD95 in the spine head as compared to Sept7WT (Figures 7G and 7H). " Fig.8: "Phosphorylated Sept7 Interacts with PSD95 and Restricts Its Mobility" - "Using the pSept7 (T426) antibody, we found that phosphorylated Sept7 co-immunoprecipitated with PSD95 from mouse brain lysates, indicating that phosphorylated Sept7 and PSD95 interact in vivo (Figure S7E)" - "Moreover, endogenous PSD95 from the brain lysate was pulled down by Sept7-CWT that was incubated with wild-type TAOK2, but not the kinase-dead mutant, whereas mutation of T426 to alanine completely abolished the interaction between Sept7 C-terminal tail and PSD95(Figures 8A,S7F, and S7G).". Experimental description: - "Neuronal Cultures and Transfection: Hippocampi were obtained from E18 Sprague-Dawley rat (Harlan Lab) embryos..." - "Human TAOK2 cDNA in pCMV sport 6.0 (Ultanir et al., 2014) ..." - "Rat and human Septin7 cDNA clones were purchased from ..."
Gene products: Septin7

Annotated activities:
1. activity of Septin7 [cell-based assay, confocal microscopy, direct assay, over expression analysis, pharmacological assay: PMID 28065648]
   occurs in: postsynaptic septin cytoskeleton (part of glutamatergic synapse (part of hippocampal formation)) [PMID 28065648]